A mathematical model

Component x1
  x1 = {1e-07 if time < 15; otherwise 0}
Component x2
  values: x2 = 9e-13 molar
  d(x2)/dtime = k_minus1 * x3 + k_minus3 * PTP * x5 + k_minus4 * x6 - (k1 * x1 * x2 + k4 * x2)
Component x3
  values: x3 = 0 molar
  d(x3)/dtime = k1 * x1 * x2 - (k_minus1 * x3 + k3 * x3)
Component x4
  values: x4 = 0 molar
  d(x4)/dtime = k2 * x1 * x5 + k_minus4b * x7 - (k_minus2 * x4 + k4b * x4)
Component x5
  values: x5 = 0 molar
  d(x5)/dtime = k3 * x3 + k_minus2 * x4 + k_minus4b * x8 - (k2 * x1 * x5 + k_minus3 * PTP * x5 + k4b * x5)
Component x6
  values: x6 = 1e-13 molar
  d(x6)/dtime = k5 + k6 * PTP * (x7 + x8) + k4 * x2 - (k_minus5 * x6 + k_minus4 * x6)
Component x7
  values: x7 = 0 molar
  d(x7)/dtime = k4b * x4 - (k_minus4b * x7 + k6 * PTP * x7)
Component x8
  values: x8 = 0 molar
  d(x8)/dtime = k4b * x5 - (k_minus4b * x8 + k6 * PTP * x8)
Component x9
  values: x9 = 1e-12 molar
  d(x9)/dtime = k_minus7 * PTP * x10 - k7 * x9 * (x4 + x5) / IRp + k_minus7b * x10a - k7b * PKC * x9
Component x10
  values: x10 = 0 molar
  d(x10)/dtime = k7 * x9 * (x4 + x5) / IRp + k_minus8 * x12 - (k_minus7 * PTP + k8 * x11) * x10
Component x10a
  values: x10a = 0 molar
  d(x10a)/dtime = k7b * PKC * x9 - k_minus7b * x10a
Component x11
  values: x11 = 1e-13 molar
  d(x11)/dtime = k_minus8 * x12 - k8 * x10 * x11
Component x12
  values: x12 = 2.54e-15 molar
  d(x12)/dtime = k8 * x10 * x11 - k_minus8 * x12
Component x13
  values: x13 = 0.31 percentage
  d(x13)/dtime = k9 * x14 + k10 * x15 - (k_minus9 * PTEN + k_minus10 * SHIP) * x13
Component x14
  values: x14 = 99.4 percentage
  d(x14)/dtime = k_minus9 * PTEN * x13 - k9 * x14
Component x15
  values: x15 = 0.29 percentage
  d(x15)/dtime = k_minus10 * SHIP * x13 - k10 * x15
Component x16
  values: x16 = 100 percentage
  d(x16)/dtime = k_minus11 * x17 - k11 * x16
Component x17
  values: x17 = 0 percentage
  d(x17)/dtime = k11 * x16 - k_minus11 * x17
Component x18
  values: x18 = 100 percentage
  d(x18)/dtime = k_minus12 * x19 - k12 * x18
Component x19
  values: x19 = 0 percentage
  d(x19)/dtime = k12 * x18 - k_minus12 * x19
Component x20
  values: x20 = 96 percentage
  d(x20)/dtime = k_minus13 * x21 + k14 - ((k13 + k13b) * x20 + k_minus14 * x20)
Component x21
  values: x21 = 4 percentage
  d(x21)/dtime = (-k_minus13) * x21 + (k13 + k13b) * x20
Component reaction_constants
  values: V_max = 20, K_d = 12, n = 4, tau = 1.5 minute, SHIP = 1 molar, PTEN = 1 molar, IRp = 8.97e-13 molar, k1 = 6e+07 second order rate constant, k_minus1 = 0.2 first order rate constant, k3 = 2500 first order rate constant, k_minus4 = 0.003 first order rate constant, k4b = 0.0021 first order rate constant, k_minus4b = 0.00021 first order rate constant, k_minus5 = 1.67e-18 first order rate constant, k6 = 0.461 second order rate constant, k7 = 4.16 first order rate constant, k_minus8 = 10 first order rate constant, k_minus10 = 2.77 second order rate constant, k_minus13 = 0.167 first order rate constant, k_minus14 = 0.001155 first order rate constant, k9_stimulated = 1.39 first order rate constant, APequil = 9.09
  PTP = {1 - 0.25 * x17 / (100 / 11) if x17 <= 400 / 11 or x1 >= 1e-07; otherwise 0}
  PI3K = k8 * 3.7e-13 * 1e-13 / (k8 * 3.7e-13 + k_minus8)
  PKC = V_max * x19^n / (K_d^n + x19^n)
  k2 = k1
  k_minus2 = 100 * k_minus1
  k_minus3 = k_minus1 / 1
  k4 = k_minus4 / 9
  k5 = {10 * k_minus5 if x6 + x7 + x8 > 1e-13; otherwise 60 * k_minus5}
  k_minus7 = 2.5 / 7.45 * k7
  k7b = ln(2) / 2
  k_minus7b = k7b * 2.5 / 7.45 * 3.7e-13 / (6.27e-13 - 2.5 / 7.45 * 3.7e-13)
  k8 = k_minus8 * 5 / 70.775 * 1e+12
  k9 = (k9_stimulated - k9_basal) * x12 / PI3K + k9_basal
  k_minus9 = 94 / 3.1 * k9_stimulated
  k9_basal = 0.31 / 99.4 * k_minus9
  k10 = 3.1 / 2.9 * k_minus10
  k11 = 0.1 * k_minus11 * (x13 - 0.31) / (3.1 - 0.31)
  k_minus11 = 10 * ln(2) * 1
  k12 = 0.1 * k_minus12 * (x13 - 0.31) / (3.1 - 0.31)
  k_minus12 = 10 * ln(2) * 1
  k13 = 4 / 96 * k_minus13
  k13b = (40 / 60 - 4 / 96) * k_minus13 * effect
  k14 = k_minus14 / 96
  effect = (0.2 * x17 + 0.8 * x19) / APequil

This is A Mathematical Model of Metabolic Insulin Signalling Pathways (CellML model, repository ModelEngineering/ExplorerSB).

Publication: PMID 12376338

This model runs in PCEnv, OpenCell and COR and the units are consistent throughout. It describes the complete model with feedback, and it is a close match to figures 8 and 9. However, a time delay was ignored in the eqaution for PKC, which prevents the model from completely matching the paper.
ABSTRACT: We develop a mathematical model that explicitly represents many of the known signaling components mediating translocation of the insulin-responsive glucose transporter GLUT4 to gain insight into the complexities of metabolic insulin signaling pathways. A novel mechanistic model of postreceptor events including phosphorylation of insulin receptor substrate-1, activation of phosphatidylinositol 3-kinase, and subsequent activation of downstream kinases Akt and protein kinase C-zeta is coupled with previously validated subsystem models of insulin receptor binding, receptor recycling, and GLUT4 translocation. A system of differential equations is defined by the structure of the model. Rate constants and model parameters are constrained by published experimental data. Model simulations of insulin dose-response experiments agree with published experimental data and also generate expected qualitative behaviors such as sequential signal amplification and increased sensitivity of downstream components. We examined the consequences of incorporating feedback pathways as well as representing pathological conditions, such as increased levels of protein tyrosine phosphatases, to illustrate the utility of our model for exploring molecular mechanisms. We conclude that mathematical modeling of signal transduction pathways is a useful approach for gaining insight into the complexities of metabolic insulin signaling.
The original paper reference is cited below:
A mathematical model of metabolic insulin signaling pathways, Ahmad R. Sedaghat, Arthur Sherman, and Michael J. Quon, 2002,American Journal of Physiology, 283, E1084-E1101. PubMed ID: 12376338